MNXR112337: ATP:1D-1-guanidino-3-amino-1,3-dideoxy-scyllo-inositol 6-phosphotransferase

Reaction: H(+) (MNXM1) + ADP (MNXM40333) + 1D-3-amino-1-guanidino-1,3-dideoxy-scyllo-inositol 6-phosphate (MNXM5430) = 1D-1-guanidino-3-amino-1,3-dideoxy-scyllo-inositol (MNXM3144) + ATP (MNXM3)
Mass and charge balanced.
EC numbers: 2.7.1.-

The same reaction in each source database:
- KEGG R08844 (ATP:1D-1-guanidino-3-amino-1,3-dideoxy-scyllo-inositol 6-phosphotransferase): ATP + 1D-1-Guanidino-3-amino-1,3-dideoxy-scyllo-inositol <=> ADP + N1-Amidinostreptamine 6-phosphate
- MetaCyc RXN-11098 (ATP:1D-1-guanidino-3-amino-1,3-dideoxy-scyllo-inositol 6-phosphotransferase; N-amidinostreptamine kinase): D-1-guanidino-3-amino-1,3-dideoxy-scyllo-inositol + ATP => H+ + N1-amidinostreptamine 6-phosphate + ADP
- ModelSEED rxn14189 (ATP:1D-1-guanidino-3-amino-1,3-dideoxy-scyllo-inositol 6-phosphotransferase; ATP:1D-1-guanidino-3-amino-1,3-dideoxy-scyllo-inositol6-phosphotransferase; N-amidinostreptamine kinase; R08844): ATP + 1D-1-Guanidino-3-amino-1,3-dideoxy-scyllo-inositol = ADP + N1-Amidinostreptamine 6-phosphate
- ModelSEED rxn39922 (ATP:1D-1-guanidino-3-amino-1,3-dideoxy-scyllo-inositol 6-phosphotransferase): ATP + 1D-1-Guanidino-3-amino-1,3-dideoxy-scyllo-inositol = ADP + H+ + 1D-1-Guanidino-3-amino-1,3-dideoxy-scyllo-inositol 6-phosphate
